Regulator: PIPP
Type: small molecule
Organism: Homo sapiens
Identifier: CID:24755493

Targets:
PIPP (small molecule) up-regulates LRP6 (indirect). PMID 18772438